# MAPEG
Organism: Homo sapiens
Source: UniProt family, family

Members (6):
- ALOX5AP, LTC4S, MGST1, MGST2, MGST3, PTGES